N-(2-mercaptoethyl)-1,3-diaminopropane
Mus musculus, Comparative Toxicogenomics Database, MeSH C020174

N-(2-mercaptoethyl)-1,3-diaminopropane results in increased activity of:
- Sod2 (PMID 21945096)

Interactions in context:
- TNFRSF1A protein affects the reaction [N-(2-mercaptoethyl)-1,3-diaminopropane results in increased activity of SOD2] (PMID 21945096)
- [TNFRSF1A protein co-treated with TNFRSF1B protein] affects the reaction [N-(2-mercaptoethyl)-1,3-diaminopropane results in increased activity of SOD2] (PMID 21945096)
